EC 1.13.11.11: tryptophan 2,3-dioxygenase (BRENDA) (part 2 of 3)

IC50 (continued):
- 0.0011 mM for 5-(6-fluoro-1H-indol-3-yl)-1-methyl-1H-benzotriazole (37°C, pH 6.14); Homo sapiens [Kozlova 2021]
- 0.00113 mM for 8-fluoro-2-[(1H-1,2,3-triazol-1-yl)methyl]indolo[2,1-b]quinazoline-6,12-dione (pH and temperature not specified in the publication); Homo sapiens [Li 2020]
- 0.00121 mM for (8-fluoro-6,12-dioxo-6,12-dihydroindolo[2,1-b]quinazolin-2-yl)boronic acid (pH and temperature not specified in the publication); Homo sapiens [Li 2020]
- 0.00132 mM for 6-(1H-indol-3-yl)-1-methyl-7-nitro-1H-benzotriazole (37°C, pH 6.22); Homo sapiens [Kozlova 2021]
- 0.00136 mM for tert-butyl 3-[[(6-bromo-1H-indazol-4-yl)amino]methyl]pyrrolidine-1-carboxylate (22°C, pH 6.5); Homo sapiens [Ning 2021]
- 0.001586 mM for 1-(4-bromobenzyl)-1H-naphtho[2,3-d][1,2,3]triazole-4,9-dione (pH 8.0, 37°C); Homo sapiens [Wu 2015]
- 0.0016 mM for 4-(3-methyl-1H-pyrazol-1-yl)-1,2-oxazol-5-amine (pH and temperature not specified in the publication); Homo sapiens [Pei 2018]
- 0.0016 mM for 4-(4-methyl-1H-pyrazol-1-yl)-1,2-oxazol-5-amine (pH and temperature not specified in the publication); Homo sapiens [Pei 2018]
- 0.00162 mM for 2-[5-(1H-indol-3-yl)-1H-benzotriazol-1-yl]acetamide (37°C, pH 6.27); Homo sapiens [Kozlova 2021]
- 0.0017 mM for 4-(pyridin-2-yl)-1,2-oxazol-5-amine (pH and temperature not specified in the publication); Homo sapiens [Pei 2018]
- 0.0017 mM for 6-bromo-1H-indazol-4-amine (22°C, pH 6.5); Homo sapiens [Ning 2021]
- 0.001745 mM for 1-[(3-methylphenyl)methyl]-1H-naphtho[2,3-d][1,2,3]triazole-4,9-dione (pH 8.0, 37°C); Homo sapiens [Wu 2015]
- 0.00185 mM for 4-[[(6-bromo-1H-indazol-4-yl)amino]methyl]phenol (22°C, pH 6.5); Homo sapiens [Ning 2021]
- 0.00185 mM for 6-bromo-N-[[(2R)-piperidin-2-yl]methyl]-1H-indazol-4-amine (22°C, pH 6.5); Homo sapiens [Ning 2021]
- 0.0019 mM for 6-(1H-indol-3-yl)-1-(2,2,2-trifluoroethyl)-1H-benzotriazole (37°C, pH 6.24); Homo sapiens [Kozlova 2021]
- 0.002-0.0034 mM for 6-(1H-indol-3-yl)-1H-benzotriazole (37°C, pH 6.11); Homo sapiens [Kozlova 2021]
- 0.00204 mM for 2-[(6-bromo-1H-indazol-4-yl)amino]-2-(3-chlorophenyl)ethan-1-ol (22°C, pH 6.5); Homo sapiens [Ning 2021]
- 0.00204 mM for 6-bromo-N-[(1,4-dioxaspiro[4.5]decan-6-yl)methyl]-1H-indazol-4-amine (22°C, pH 6.5); Homo sapiens [Ning 2021]
- 0.0023 mM for 4-(pyridin-3-yl)-1,2-oxazol-5-amine (pH and temperature not specified in the publication); Homo sapiens [Pei 2018]
- 0.00287 mM for methyl 1-[(8-fluoro-6,12-dioxo-6,12-dihydroindolo[2,1-b]quinazolin-2-yl)methyl]piperidine-3-carboxylate (pH and temperature not specified in the publication); Homo sapiens [Li 2020]
- 0.0031 mM for 4-(3-methoxyphenyl)-1,2-oxazol-5-amine (pH and temperature not specified in the publication); Homo sapiens [Pei 2018]
- 0.00311 mM for 6-bromo-N-[(pyridin-2-yl)methyl]-1H-indazol-4-amine (22°C, pH 6.5); Homo sapiens [Ning 2021]
- 0.00338 mM for 2-[(6-bromo-1H-indazol-4-yl)amino]-1-(3-chlorophenyl)ethan-1-ol (22°C, pH 6.5); Homo sapiens [Ning 2021]
- 0.00385 mM for 5-(1H-indol-3-yl)-2-methyl-2H-benzotriazol-4-amine (37°C, pH 6.16); Homo sapiens [Kozlova 2021]
- 0.00387 mM for 5-(1H-indol-3-yl)-1-methyl-1H-benzotriazole (37°C, pH 6.13); Homo sapiens [Kozlova 2021]
- 0.0039 mM for 1-(cyclopropylmethyl)-6-(1H-indol-3-yl)-1H-benzotriazole (37°C, pH 6.26); Homo sapiens [Kozlova 2021]
- 0.00393 mM for 6-(1H-indol-3-yl)-1-methyl-1H-benzotriazol-7-amine (37°C, pH 6.18); Homo sapiens [Kozlova 2021]
- 0.004 mM for 5-(1H-indol-3-yl)-2-methyl-2H-benzotriazole (37°C, pH 6.12); Homo sapiens [Kozlova 2021]
- 0.00417 mM for 6-bromo-N-[[(2S)-pyrrolidin-2-yl]methyl]-1H-indazol-4-amine (22°C, pH 6.5); Homo sapiens [Ning 2021]
- 0.0044 mM for (4-phenyl-1,2-oxazol-5-yl)methanol (pH and temperature not specified in the publication); Homo sapiens [Pei 2018]
- 0.0049-0.0066 mM for 6-(1H-indol-3-yl)isoquinoline (37°C, pH 6.7); Homo sapiens [Kozlova 2021]
- 0.00501 mM for 5-(1H-indol-3-yl)-1-methyl-1H-benzotriazol-4-amine (37°C, pH 6.17); Homo sapiens [Kozlova 2021]
- 0.0052 mM for 6-(1H-indol-3-yl)-1-[2-(piperazin-1-yl)ethyl]-1H-benzotriazole (37°C, pH 6.45); Homo sapiens [Kozlova 2021]
- 0.0056-0.0071 mM for 7-(1H-indol-3-yl)isoquinoline (37°C, pH 6.6); Homo sapiens [Kozlova 2021]
- 0.00602 mM for 6-(1H-indol-3-yl)-1H-benzotriazole (37°C, pH 6.15); Homo sapiens [Kozlova 2021]
- 0.00602 mM for 8-fluoro-2-(4,4,5,5-tetramethyl-1,3,2-dioxaborolan-2-yl)indolo[2,1-b]quinazoline-6,12-dione (pH and temperature not specified in the publication); Homo sapiens [Li 2020]
- 0.00606 mM for 6-bromo-N-[[(2S)-piperidin-2-yl]methyl]-1H-indazol-4-amine (22°C, pH 6.5); Homo sapiens [Ning 2021]
- 0.0061-0.0087 mM for 6-fluoro-3-[(E)-2-(1H-tetrazol-5-yl)ethenyl]-1H-indole (37°C, pH 6.5); Homo sapiens [Kozlova 2021]
- 0.00646 mM for 1-[(4-chlorophenyl)methyl]-1H-naphtho[2,3-d][1,2,3]triazole-4,9-dione (pH 8.0, 37°C); Homo sapiens [Wu 2015]
- 0.00738 mM for 1-(4-fluorobenzyl)-1H-naphtho[2,3-d][1,2,3]triazole-4,9-dione (pH 8.0, 37°C); Homo sapiens [Wu 2015]
- 0.00745 mM for 6-bromo-N-[[(2R)-pyrrolidin-2-yl]methyl]-1H-indazol-4-amine (22°C, pH 6.5); Homo sapiens [Ning 2021]
- 0.00777 mM for N-(3-bromo-4-fluorophenyl)-N'-hydroxy-4-[[2-(sulfamoylamino)ethyl]amino]-1,2,5-oxadiazole-3-carboximidamide (22°C, pH 6.5); Homo sapiens [Ning 2021]
- 0.0078 mM for 4-cyclohexyl-1,2-oxazol-5-amine (pH and temperature not specified in the publication); Homo sapiens [Pei 2018]
- 0.00783 mM for 6-(1H-indol-3-yl)-3-methyl-3H-[1,2,3]triazolo[4,5-b]pyridine (37°C, pH 6.20); Homo sapiens [Kozlova 2021]
- 0.00908 mM for 6-(1H-indol-3-yl)-1-methyl-1H-[1,2,3]triazolo[4,5-b]pyridine (37°C, pH 6.21); Homo sapiens [Kozlova 2021]
- 0.01044 mM for 6-bromo-N-[(pyrrolidin-3-yl)methyl]-1H-indazol-4-amine (22°C, pH 6.5); Homo sapiens [Ning 2021]
- 0.01124 mM for (1R,2S)-2-[[(5-bromo-1H-indazol-4-yl)amino]methyl]cyclohexan-1-ol (22°C, pH 6.5); Homo sapiens [Ning 2021]
- 0.01259 mM for methyl 4-([[(1S,2R)-2-hydroxycyclohexyl]methyl]amino)-1H-indazole-6-carboxylate (22°C, pH 6.5); Homo sapiens [Ning 2021]
- 0.0127-0.0229 mM for 7-(1H-indol-3-yl)-3,4-dihydroquinazolin-2(1H)-one (37°C, pH 6.10); Homo sapiens [Kozlova 2021]
- 0.0128-0.0169 mM for 6-(1H-indol-3-yl)quinazoline (37°C, pH 6.8); Homo sapiens [Kozlova 2021]
- 0.01286 mM for 4-[(1Z)-2-[(6-bromo-1H-indazol-4-yl)amino]-N-hydroxyethanimidoyl]phenol (22°C, pH 6.5); Homo sapiens [Ning 2021]
- 0.01306 mM for 6-(1H-indol-3-yl)-2-methyl-2H-[1,2,3]triazolo[4,5-b]pyridine (37°C, pH 6.19); Homo sapiens [Kozlova 2021]
- 0.0135 mM for 1-(cyclopropylmethyl)-5-(1H-indol-3-yl)-1H-benzotriazole (37°C, pH 6.25); Homo sapiens [Kozlova 2021]
- 0.015 mM for 5-(1H-indol-3-yl)-1-(2,2,2-trifluoroethyl)-1H-benzotriazole (37°C, pH 6.23); Homo sapiens [Kozlova 2021]
- 0.017 mM for 3-[5-(1H-indol-3-yl)-1H-benzotriazol-1-yl]propane-1,2-diol (37°C, pH 6.46); Homo sapiens [Kozlova 2021]
- 0.01773 mM for 5-(1H-indol-3-yl)-1-[(piperidin-4-yl)methyl]-1H-benzotriazole (37°C, pH 6.39); Homo sapiens [Kozlova 2021]
- 0.018 mM for 4-phenyl-1,2-thiazol-5-amine (pH and temperature not specified in the publication); Homo sapiens [Pei 2018]
- 0.0211 mM for 6-(1H-indol-3-yl)-1-[(oxolan-2-yl)methyl]-1H-benzotriazole (37°C, pH 6.36); Homo sapiens [Kozlova 2021]
- 0.0212-0.0326 mM for 7-(1H-indol-3-yl)quinazoline (37°C, pH 6.9); Homo sapiens [Kozlova 2021]
- 0.0219 mM for 6-(1H-indol-3-yl)-1-[(oxolan-3-yl)methyl]-1H-benzotriazole (37°C, pH 6.34); Homo sapiens [Kozlova 2021]
- 0.0246 mM for 2-[6-(1H-indol-3-yl)-1H-benzotriazol-1-yl]-N,N-dimethylethan-1-amine (37°C, pH 6.32); Homo sapiens [Kozlova 2021]
- 0.0249 mM for 5-(1H-indol-3-yl)-1-[2-(piperazin-1-yl)ethyl]-1H-benzotriazole (37°C, pH 6.43); Homo sapiens [Kozlova 2021]
- 0.025 mM for 3-methyl-4-phenyl-1,2-oxazol-5-amine (pH and temperature not specified in the publication); Homo sapiens [Pei 2018]
- 0.0252 mM for 3-[6-(1H-indol-3-yl)-1H-benzotriazol-1-yl]propane-1,2-diol (37°C, pH 6.47); Homo sapiens [Kozlova 2021]
- 0.02551 mM for 6-(1H-indol-3-yl)-1-[(piperidin-4-yl)methyl]-1H-benzotriazole (37°C, pH 6.40); Homo sapiens [Kozlova 2021]
- 0.0261 mM for 5-(1H-indol-3-yl)-1-[2-(pyrrolidin-3-yl)ethyl]-1H-benzotriazole (37°C, pH 6.41); Homo sapiens [Kozlova 2021]
- 0.02702 mM for 4-([[(1S,2R)-2-hydroxycyclohexyl]methyl]amino)-1H-indazole-6-carboxylic acid (22°C, pH 6.5); Homo sapiens [Ning 2021]
- 0.03324 mM for (1R,2S)-2-[[(6-bromo-1-methyl-1H-indazol-4-yl)amino]methyl]cyclohexan-1-ol (22°C, pH 6.5); Homo sapiens [Ning 2021]
- 0.0369 mM for 2-[5-(1H-indol-3-yl)-1H-benzotriazol-1-yl]-N,N-dimethylethan-1-amine (37°C, pH 6.31); Homo sapiens [Kozlova 2021]
- 0.0369 mM for 5-(1H-indol-3-yl)-1-[(oxolan-2-yl)methyl]-1H-benzotriazole (37°C, pH 6.35); Homo sapiens [Kozlova 2021]
- 0.03916 mM for (1R,2S)-2-[[(5-bromo-1H-indazol-7-yl)amino]methyl]cyclohexan-1-ol (22°C, pH 6.5); Homo sapiens [Ning 2021]
- 0.0441 mM for 5-(1H-indol-3-yl)-1-[(oxolan-3-yl)methyl]-1H-benzotriazole (37°C, pH 6.33); Homo sapiens [Kozlova 2021]
- 0.04487 mM for N-[(azetidin-3-yl)methyl]-6-bromo-1H-indazol-4-amine (22°C, pH 6.5); Homo sapiens [Ning 2021]
- 0.045 mM for 5-(6-fluoro-1H-indol-3-yl)-1-[2-(piperazin-1-yl)ethyl]-1H-benzotriazole (37°C, pH 6.44); Homo sapiens [Kozlova 2021]
- 0.04565 mM for 6-(1H-indol-3-yl)-1-[(pyrrolidin-3-yl)methyl]-1H-benzotriazole (37°C, pH 6.42); Homo sapiens [Kozlova 2021]
- 0.0526 mM for 6-(1H-indol-3-yl)-1-[2-(morpholin-4-yl)ethyl]-1H-benzotriazole (37°C, pH 6.38); Homo sapiens [Kozlova 2021]
- 0.05841 mM for 6-bromo-N-[(1R,2R)-2-hydroxycyclohexyl]-1H-indazole-4-carboxamide (22°C, pH 6.5); Homo sapiens [Ning 2021]
- 0.08419 mM for (1R,2S)-2-[[(5-chloro-1H-indazol-7-yl)amino]methyl]cyclohexan-1-ol (22°C, pH 6.5); Homo sapiens [Ning 2021]
- 0.1045 mM for [6-(1H-indol-3-yl)-1H-benzotriazol-1-yl]acetic acid (37°C, pH 6.30); Homo sapiens [Kozlova 2021]
- 0.1186 mM for 5-(1H-indol-3-yl)-1-[2-(morpholin-4-yl)ethyl]-1H-benzotriazole (37°C, pH 6.37); Homo sapiens [Kozlova 2021]
- 0.1477 mM for 2-[(6-bromo-1H-indazol-4-yl)amino]-1-(4-hydroxyphenyl)ethan-1-one (22°C, pH 6.5); Homo sapiens [Ning 2021]
- 0.1738 mM for [5-(1H-indol-3-yl)-1H-benzotriazol-1-yl]acetic acid (37°C, pH 6.29); Homo sapiens [Kozlova 2021]

KM:
- Michaelis-Menten kinetics; Strongylocentrotus purpuratus, Rattus norvegicus, Homo sapiens, Drosophila melanogaster, Nematostella vectensis, Monosiga brevicollis, Branchiostoma floridae, Caenorhabditis elegans [Yuasa 2015, Meng 2014]
- reaction and ligand binding kinetics, two hTDO conformations exist that bind CO in a bimolecular reaction, but with very different rates, kinetic calculations, overview; Homo sapiens [Nienhaus 2017]
- stopped-flow kinetics; Homo sapiens [Lewis-Ballester 2016]
- stopped-flow, pre-steady-state, and steady-state kinetics; Homo sapiens, Xanthomonas campestris pv. campestris [Basran 2016]
- 0.02 mM for L-tryptophan (pH and temperature not specified in the publication); Homo sapiens [Gonzalez Esquivel 2017]
- 0.0825 mM for L-tryptophan (pH 8.0, 37°C); Homo sapiens [Yuasa 2015]
- 0.135 mM for L-tryptophan (pH 8.0, 25°C, recombinant wild-type enzyme); Homo sapiens [Meng 2014]
- 0.146 mM for L-tryptophan (pH 8.0, 25°C, recombinant mutant S151A); Homo sapiens [Meng 2014]
- 0.153 mM for L-tryptophan (pH 8.0, 25°C, recombinant truncated enzyme mutant); Homo sapiens [Meng 2014]
- 0.177 mM for L-tryptophan (pH 7.0, 37°C); Homo sapiens [Zhang 2020]
- 0.19 mM for L-tryptophan (pH and temperature not specified in the publication); Homo sapiens [Gonzalez Esquivel 2017]
- 0.221 mM for L-tryptophan (pH 7.0, 37°C); Rattus norvegicus [Yuasa 2015]
- 0.227 mM for L-tryptophan (pH 8.0, 25°C, recombinant mutant Y42A); Homo sapiens [Meng 2014]
- 0.277 mM for L-tryptophan (pH 8.0, 37°C); Monosiga brevicollis [Yuasa 2015]
- 0.631 mM for L-tryptophan (pH 8.0, 25°C, recombinant mutant R144A); Homo sapiens [Meng 2014]
- 0.661 mM for L-tryptophan (pH 8.0, 25°C, recombinant mutant Y45A); Homo sapiens [Meng 2014]
- 1.531 mM for L-tryptophan (pH 8.0, 25°C, recombinant mutant F140A); Homo sapiens [Meng 2014]

kcat:
- 0.01 s-1 for L-tryptophan (pH 8.0, 25°C, recombinant mutant Y42A); Homo sapiens [Meng 2014]
- 0.032 s-1 for L-tryptophan (pH 8.0, 25°C, recombinant mutant F140A); Homo sapiens [Meng 2014]
- 0.045 s-1 for L-tryptophan (pH 8.0, 25°C, recombinant mutant R144A); Homo sapiens [Meng 2014]
- 0.062 s-1 for L-tryptophan (pH 8.0, 25°C, recombinant mutant Y45A); Homo sapiens [Meng 2014]
- 0.105 s-1 for L-tryptophan (pH 8.0, 25°C, recombinant mutant S151A); Homo sapiens [Meng 2014]
- 0.976 s-1 for L-tryptophan (pH 8.0, 25°C, recombinant truncated enzyme mutant); Homo sapiens [Meng 2014]
- 1071 s-1 for L-tryptophan (pH 8.0, 25°C, recombinant wild-type enzyme); Homo sapiens [Meng 2014]
- 2.61 s-1 for L-tryptophan (pH 7.0, 37°C); Homo sapiens [Zhang 2020]

Function:
- TDO homology modeling, overview; Homo sapiens [Wu 2015]
- eight residues play critical roles in L-tryptophan oxidation, i.e. Y42, Y45, F72, H76, F140, R144, S151, and H328. hTDO must form an oligomer to exhibit activity; Homo sapiens [Meng 2014]
- no evidence for the accumulation of Compound II during TDO catalysis, instead a ternary [Fe(II)-O2, L-Trp] complex is detected under steady state conditions. Absence of a Compound II species in the steady state in TDO is not due to an intrinsic inability of the TDO enzyme to form ferryl heme, because Compound II can be formed directly through a different route in which ferrous heme is reacted with peroxide; Homo sapiens, Xanthomonas campestris pv. campestris [Basran 2016]
- the active site of the enzyme is highly dynamic; Homo sapiens [Nienhaus 2017]
- the exo site regulates hTDO cellular stability; Homo sapiens [Lewis-Ballester 2016]
- drug target (Indoleamine 2,3-dioxygenase 1 (IDO1) and tryptophan 2,3-dioxygenase (TDO) are promising drug development targets due to their implications in pathologies such as cancer and neurodegenerative diseases. IDO1/TDO dual inhibitors and provides chemical molecules for potential development into drugs); Homo sapiens [Li 2020]
- drug target (conversion of tryptophan to N-formylkynurenine is the first and rate-limiting step of the tryptophan metabolic pathway (i.e., the kynurenine pathway). This conversion is catalyzed by three enzyme isoforms: indoleamine 2,3-dioxygenase 1 (IDO1), indoleamine 2,3-dioxygenase 2 (IDO2), and tryptophan-2,3-dioxygenase (TDO). As this pathway generates numerous metabolites that are involved in various pathological conditions, IDOs and TDO represent important targets for therapeutic intervention. Despite their poor sequence similarities, their active sites are highly conserved, and therefore allow the design of inhibitors with multiple activities that can target at least two isoforms); Homo sapiens [Dolsak 2021]
- drug target (human indoleamine 2,3-dioxygenase 1 (hIDO1) and tryptophan 2,3-dioxygenase (hTDO) are closely linked to the pathogenesis of Parkinson's disease); Homo sapiens [Ning 2021]
- drug target (the enzyme (TDO2) catalyzes the conversion of tryptophan to the immunosuppressive metabolite kynurenine. TDO2 overexpression has been observed in a number of cancers. Therefore, TDO inhibition may be a useful therapeutic intervention for cancers); Homo sapiens [Pei 2018]
- drug target (tryptophan 2,3-dioxygenase is a therapeutic target for Parkinson's disease); Homo sapiens [Boros 2021]
- evolution (indoleamine 2,3-dioxygenase (IDO, EC 1.13.11.52) and tryptophan 2,3-dioxygenase (TDO) are heme-containing enzymes that catalyze the O2-dependent oxidation of L-tryptophan (L-Trp) in biological systems following different reaction mechanisms, the rate-limiting step in the IDO and TDO mechanisms is not the same); Homo sapiens, Xanthomonas campestris pv. campestris [Basran 2016]
- evolution (indoleamine 2,3-dioxygenase (IDO, EC 1.13.11.52) and tryptophan 2,3-dioxygenase (TDO) enzymes have independently evolved to catalyze the first step in the catabolism of tryptophan (L-Trp) through the kynurenine pathway. Enzyme TDO is found in almost all metazoan and many bacterial species, but not in fungi, distribution of IDO/TDO genes among invertebrates, overview); Strongylocentrotus purpuratus, Rattus norvegicus, Homo sapiens, Drosophila melanogaster, Nematostella vectensis, Monosiga brevicollis, Branchiostoma floridae, Caenorhabditis elegans [Yuasa 2015]
- malfunction (TDO knockout mice require a minimum of 0.06% dietary L-Trp, which value is about 2 mg/d/mouse); Mus musculus [Maeta 2014]
- malfunction (alterations in the activity of tryptophan 2,3-dioxygenase cause imbalances in the levels of serotonin and other neuroactive metabolites which can contribute to motor, psychiatric, gastrointestinal, and other dysfunctions often seen in Parkinson's disease); Homo sapiens [Boros 2021]
- malfunction (pharmacological inhibition or knockdown of the enzyme (TDO2) in adjuvant-induced arthritis-fibroblast-like synoviocytes results in a reduced proliferation, secretion, migration and invasion); Rattus norvegicus, Homo sapiens [Chang 2022]
- metabolism (comparison of contribution percentage of tryptophan 2,3-dioxygenase (TDO) and indoleamine 2,3-dioxygenase (IDO, EC 1.13.11.52) to the conversion of L-tryptophan, the calculated percentage conversions indicats that TDO and IDO oxidize 70% and 30%, respectively, of the dietary L-tryptophan. The amount of D-Trp converted to nicotinamide via indole-3-pyruvic acid (IPA) is very low, this amount of D-Trp is converted to L-Trp, which is primarily used for protein synthesis rather than catabolism via the Kyn biosynthesis pathway in mice); Mus musculus [Maeta 2014]
- metabolism (the first and rate limiting step of the kynurenine pathway is carried out by two heme-containing enzymes, tryptophan 2,3-dioxygenase (TDO) and indoleamine 2,3-dioxygenase (IDO, EC 1.13.11.52), which differ in their tissue distribution and regulation); Homo sapiens [Wu 2015]
- metabolism (weaning alters the tryptophan 2,3-dioxygenase activity by affecting the acetylation state of the enzyme in piglets livers); Sus scrofa [Huang 2020]
- physiological function (TDO2 is the key enzyme responsible for reduced tryptophan levels in mut-MED12 leiomyoma); Homo sapiens [Hutchinson 2022]
- physiological function (conversion of tryptophan to N-formylkynurenine is the first and rate-limiting step of the tryptophan metabolic pathway (i.e., the kynurenine pathway). This conversion is catalyzed by three enzyme isoforms: indoleamine 2,3-dioxygenase 1 (IDO1), indoleamine 2,3-dioxygenase 2 (IDO2), and tryptophan-2,3-dioxygenase (TDO)); Homo sapiens [Dolsak 2021]
- physiological function (rate limiting enzyme of tryptophan metabolism); Homo sapiens [Hutchinson 2022]
- physiological function (the enzyme (TDO2) catalyzes the conversion of tryptophan to the immunosuppressive metabolite kynurenine); Homo sapiens [Pei 2018]
- physiological function (the enzyme catalyses the rate-limiting step in the kynurenine pathway, an important biochemical mechanism for immunological responsecancers express tryptophan catabolising enzymes indoleamine 2,3-dioxygenase 1 (IDO1) and tryptophan 2,3-dioxygenase (TDO2) to produce immunosuppressive tryptophan metabolites that undermine thr immune systems of patients, leading to poor disease outcomes); Homo sapiens [Sari 2019]
- physiological function (the enzyme is involved in L-tryptophan catabolism to produce bioactive metabolites including kynurenine, kynurenic acid, quinolinic acid, and the coenzyme NAD+ via the kynurenine pathway); Homo sapiens [Wu 2015]
- physiological function (the enzyme is involved in nicotinamide biosynthesis. Comparison of contribution percentage of tryptophan 2,3-dioxygenase (TDO) and indoleamine 2,3-dioxygenase (IDO, EC 1.13.11.52) to the conversion of L-tryptophan, the calculated percentage conversions indicats that TDO and IDO oxidize 70% and 30%, respectively, of the dietary L-tryptophan. The amount of D-Trp converted to nicotinamide via indole-3-pyruvic acid (IPA) is very low, this amount of D-Trp is converted to L-Trp, which is primarily used for protein synthesis rather than catabolism via the Kyn biosynthesis pathway in mice); Mus musculus [Maeta 2014]
- physiological function (the enzyme is overactivated or overexpressed in many human cancers, which is associated with poor patient outcomes); Homo sapiens [Li 2020]
- physiological function (the enzyme is responsible for L-tryptophan (L-Trp) homeostasis. Expression of TDO2 in cancer cells results in the inhibition of immune-mediated tumor rejection due to an enhancement of L-Trp catabolism via the kynurenine pathway); Homo sapiens [Kozlova 2021]
- physiological function (the enzyme plays a key role in regulating the activation of fibroblast-like synoviocytes in autoimmune arthritis); Rattus norvegicus, Homo sapiens [Chang 2022]
- physiological function (the first step of the kynurenine pathway for L-tryptophan (L-Trp) degradation is catalyzed by heme-dependent dioxygenases, tryptophan 2,3-dioxygenase (TDO) and indoleamine 2,3-dioxygenase); Cupriavidus metallidurans [Geng 2020]
- physiological function (the human heme enzyme tryptophan 2,3-dioxygenase (hTDO) catalyzes the insertion of dioxygen into its cognate substrate, L-tryptophan (L-Trp)); Homo sapiens [Nienhaus 2017]
- physiological function (the kynurenine pathway is the major route of tryptophan metabolism. The first step of this pathway is catalysed by one of two heme-dependent dioxygenase enzymes - tryptophan 2,3-dioxygenase (TDO) and indoleamine 2,3-dioxygenase (IDO) - leading initially to the formation of N-formylkynurenine); Xanthomonas campestris [Basran 2021]
- physiological function (tryptophan 2,3-dioxygenase (TDO) has a immunomodulatory function that promotes tumoral immune resistance and proliferation); Homo sapiens [Pantouris 2016]
- physiological function (tryptophan 2,3-dioxygenase (TDO) is one of the two key enzymes in the kynurenine pathway, it catalyzes the indole ring cleavage at the C2-C3 bond of L-tryptophan. This is a rate-limiting step in the regulation of tryptophan concentration in vivo. In addition to its role in protein synthesis, 95% of L-Trp in the human body is processed by the kynurenine pathway, leading to the production of nicotinamide adenine dinucleotide. Enzyme TDO is expressed in many tumor cells and is related to reduction of antitumor immune response); Homo sapiens [Meng 2014]
- physiological function (tryptophan 2,3-dioxygenase catalyzes the oxidation of the essential amino acid tryptophan to N-formylkynurenine which is rapidly converted to a series of biological active metabolites including kynurenine via the kynurenine pathway); Homo sapiens [Zhang 2020]
- physiological function (tryptophan 2,3-dioxygenase is a key enzyme of tryptophan metabolism at the entry of the kynurenine pathway which moderates production of neuroactive compounds primarily outside the central nervous system); Homo sapiens [Boros 2021]
- physiological function (tryptophan 2,3-dioxygenase is the rate-limiting enzyme in the kynurenine pathway. It catalyzes the oxidative breakdown of the essential amino acid, L-tryptophan to N-formylkynurenine. This reaction is also carried out by an analogous hemoprotein, indoleamine 2,3-dioxygenase, albeit with a much lower substrate selectivity); Homo sapiens [Liu 2021]
- physiological function (tryptophanemia is controlled by a tryptophan-sensing mechanism ubiquitinating tryptophan 2,3-dioxygenase. A mechanism allows stable tryptophanemia despite varying levels of tryptophan supply in the diet. High tryptophan availability stabilizes tryptophan 2,3-dioxygenase in the liver, allowing efficient tryptophan catabolism. In contrast, low tryptophan levels trigger proteasome-mediated degradation of tryptophan 2,3-dioxygenase, thereby stopping tryptophan catabolism and preventing hypotryptophanemia); Homo sapiens [Klaessens 2021]

Expression:
- up-regulated (TDO2 gene expression is upregulated in leiomyoma expressing mut-MED12. The tissue mRNA levels of tryptophan 2,3-dioxygenase (TDO2), the rate limiting enzyme of tryptophan metabolism through the kynurenine pathway, is 36fold higher in leiomyomas expressing mutated mediator complex subunit 12 (mut-MED12) compared to adjacent myometrium, and 14fold higher compared to wild type-MED12 leiomyoma); Homo sapiens [Hutchinson 2022]
- up-regulated (expression is strongly increased in synovial tissue and fibroblast-like synoviocytes of rheumatoid arthritis and adjuvant-induced arthritis. Immune cells express high amount of the enzyme (TDO2) at the peak stage of adjuvant-induced arthritis); Rattus norvegicus, Homo sapiens [Chang 2022]
- up-regulated (treated with interferon gamma stimulates hIDO1 expression); Homo sapiens [Dolsak 2021]

Localisation:
- cytosol; Homo sapiens [Pantouris 2016]

Source tissue:
- in human tumors IDO-2 is expressed, but it is produced in a functionally inactive form; Homo sapiens [Gonzalez Esquivel 2017]
- A-172 cell; Homo sapiens [Zhang 2020, Sari 2019, Dolsak 2021]
- A-172 cell (ATCC-CRL-1620); Homo sapiens [Klaessens 2021]
- astrocyte; Mus musculus, Homo sapiens [Gonzalez Esquivel 2017]
- brain; Homo sapiens [Wu 2015]
- brain (constitutively expressed); Homo sapiens [Li 2020]
- brain (expression on brain occurs in different cells as macrophages, microglia, neurons and astrocytes); Mus musculus, Homo sapiens [Gonzalez Esquivel 2017]
- BT-549 cell; Homo sapiens [Sari 2019]
- HEK-293 cell; Homo sapiens [Zhang 2020]
- HeLa cell; Homo sapiens [Zhang 2020, Dolsak 2021]
- Hep-G2 cell; Homo sapiens [Lewis-Ballester 2016, Liu 2021]
- hepatocyte; Sus scrofa [Huang 2020]
- kidney; Mus musculus, Homo sapiens [Gonzalez Esquivel 2017]
- large intestine; Mus musculus, Homo sapiens [Gonzalez Esquivel 2017]
- leiomyoma; Homo sapiens [Pei 2018, Hutchinson 2022]
- leukocyte (immune cells express high amount of the enzyme (TDO2) at the peak stage of adjuvant-induced arthritis); Rattus norvegicus, Homo sapiens [Chang 2022]
- liver; Mus musculus, Homo sapiens, Sus scrofa [Maeta 2014, Wu 2015, Gonzalez Esquivel 2017, Liu 2021, Kozlova 2021, Huang 2020, Klaessens 2021]
- liver (constitutively expressed); Homo sapiens [Li 2020]
- liver (low level expression); Homo sapiens [Gonzalez Esquivel 2017]
- liver (mainly); Homo sapiens [Meng 2014]
- liver (the enzyme is located in the oxygene-rich environment of the liver promoting greater amount of the enzyme in ferric form than in ferrous form, which could contribute to the binding to substrates occurs in this form); Homo sapiens [Gonzalez Esquivel 2017]
- lung; Mus musculus, Homo sapiens [Gonzalez Esquivel 2017]
- lung (endothelial cell expression in lung); Homo sapiens [Dolsak 2021]
- macrophage; Mus musculus, Homo sapiens [Gonzalez Esquivel 2017]
- MDA-MB-231 cell; Homo sapiens [Dolsak 2021]
- microglia; Mus musculus, Homo sapiens [Gonzalez Esquivel 2017]
- neuron; Mus musculus, Homo sapiens [Gonzalez Esquivel 2017]
- placenta; Mus musculus, Homo sapiens [Gonzalez Esquivel 2017]
- placenta (endothelial cell expression in placenta); Homo sapiens [Dolsak 2021]
- small intestine; Mus musculus, Homo sapiens [Gonzalez Esquivel 2017]
- spleen; Mus musculus, Homo sapiens [Gonzalez Esquivel 2017]
- stomach; Mus musculus, Homo sapiens [Gonzalez Esquivel 2017]
- synoviocyte; Rattus norvegicus, Homo sapiens [Chang 2022]
- testis (low level expression); Homo sapiens [Gonzalez Esquivel 2017]
- thyroid (low level expression); Homo sapiens [Gonzalez Esquivel 2017]
- U-87MG cell; Homo sapiens [Dolsak 2021]

References:
[Basran 2016] Basran, J.; Booth, E.S.; Lee, M.; Handa, S.; Raven, E.L. Analysis of reaction intermediates in tryptophan 2,3-dioxygenase a comparison with indoleamine 2,3-dioxygenase (2016), Biochemistry, 55, 6743-6750 .
[Maeta 2014] Maeta, A.; Sano, M.; Fukuwatari, T.; Funakoshi, H.; Nakamura, T.; Shibata, K. Contributions of tryptophan 2,3-dioxygenase and indoleamine 2,3-dioxygenase to the conversion of D-tryptophan to nicotinamide analyzed by using tryptophan 2,3-dioxygenase-knockout mice (2014), Biosci. Biotechnol. Biochem., 78, 878-881 .
[Pantouris 2016] Pantouris, G.; Loudon-Griffiths, J.; Mowat, C.G. Insights into the mechanism of inhibition of tryptophan 2,3-dioxygenase by isatin derivatives (2016), J. Enzyme Inhib. Med. Chem., 31, 70-78 .
[Yuasa 2015] Yuasa, H.J.; Ball, H.J. Efficient tryptophan-catabolizing activity is consistently conserved through evolution of TDO enzymes, but not IDO enzymes (2015), J. Exp. Zool. B, 324, 128-140 .
[Wu 2015] Wu, J.S.; Lin, S.Y.; Liao, F.Y.; Hsiao, W.C.; Lee, L.C.; Peng, Y.H.; Hsieh, C.L.; Wu, M.H.; Song, J.S.; Yueh, A.; Chen, C.H.; Yeh, S.H.; Liu, C.Y.; Lin, S.Y.; Yeh, T.K.; Hsu, J.T.; Shih, C.; Ueng, S.H.; Hung, M.S.; Wu, S.Y. Identification of substituted naphthotriazolediones as novel tryptophan 2,3-dioxygenase (TDO) inhibitors through structure-based virtual screening (2015), J. Med. Chem., 58, 7807-7819 .
[Nienhaus 2017] Nienhaus, K.; Hahn, V.; Huepfel, M.; Nienhaus, G.U. Substrate binding primes human tryptophan 2,3-dioxygenase for ligand binding (2017), J. Phys. Chem. B, 121, 7412-7420 .
[Gonzalez Esquivel 2017] Gonzalez Esquivel, D.; Ramirez-Ortega, D.; Pineda, B.; Castro, N.; Rios, C.; Perez de la Cruz, V. Kynurenine pathway metabolites and enzymes involved in redox reactions (2017), Neuropharmacology, 112, 331-345 .
[Meng 2014] Meng, B.; Wu, D.; Gu, J.; Ouyang, S.; Ding, W.; Liu, Z. Structural and functional analyses of human tryptophan 2,3-dioxygenase (2014), Proteins, 82, 3210-3216 .
[Lewis-Ballester 2016] Lewis-Ballester, A.; Forouhar, F.; Kim, S.M.; Lew, S.; Wang, Y.; Karkashon, S.; Seetharaman, J.; Batabyal, D.; Chiang, B.Y.; Hussain, M.; Correia, M.A.; Yeh, S.R.; Tong, L. Molecular basis for catalysis and substrate-mediated cellular stabilization of human tryptophan 2,3-dioxygenase (2016), Sci. Rep., 6, 35169 .
[Pei 2018] Pei, Z.; Mendonca, R.; Gazzard, L.; Pastor, R.; Goon, L.; Gustafson, A.; VanderPorten, E.; Hatzivassiliou, G.; Dement, K.; Cass, R.; Yuen, P.W.; Zhang, Y.; Wu, G.; Lin, X.; Liu, Y.; Sellers, B.D. Aminoisoxazoles as potent inhibitors of tryptophan 2,3-dioxygenase 2 (TDO2) (2018), ACS Med. Chem. Lett., 9, 417-421 .
[Liu 2021] Liu, Y.; Kim, S.M.; Wang, Y.; Karkashon, S.; Lewis-Ballester, A.; Yeh, S.R.; Correia, M.A. Characterization of the structural determinants of the ubiquitin-dependent proteasomal degradation of human hepatic tryptophan 2,3-dioxygenase (2021), Biochem. J., 478, 1999-2017 .
[Geng 2020] Geng, J.; Weitz, A.C.; Dornevil, K.; Hendrich, M.P.; Liu, A. Kinetic and spectroscopic characterization of the catalytic ternary complex of tryptophan 2,3-dioxygenase (2020), Biochemistry, 59, 2813-2822 .
[Zhang 2020] Zhang, S.; Guo, L.; Yang, D.; Xing, Z.; Li, W.; Kuang, C.; Yang, Q. Evaluation and comparison of the commonly used bioassays of human indoleamine 2,3-dioxygenase 1 (IDO1) and tryptophan 2,3-dioxygenase (TDO) (2020), Bioorg. Chem., 104, 104348 .
[Li 2020] Li, Y.; Zhang, S.; Wang, R.; Cui, M.; Liu, W.; Yang, Q.; Kuang, C. Synthesis of novel tryptanthrin derivatives as dual inhibitors of indoleamine 2,3-dioxygenase 1 and tryptophan 2,3-dioxygenase (2020), Bioorg. Med. Chem. Lett., 30, 127159 .
[Chang 2022] Chang, Y.; Han, P.; Wang, Y.; Jia, C.; Zhang, B.; Zhao, Y.; Li, S.; Li, S.; Wang, X.; Yang, X.; Wei, W. Tryptophan 2,3-dioxygenase 2 plays a key role in regulating the activation of fibroblast-like synoviocytes in autoimmune arthritis (2022), Br. J. Pharmacol., 179, 3024-3042 .
[Boros 2021] Boros, F.A.; Vecsei, L. Tryptophan 2,3-dioxygenase, a novel therapeutic target for Parkinsons disease (2021), Expert Opin. Ther. Targets, 25, 877-888 .
[Basran 2021] Basran, J.; Booth, E.S.; Campbell, L.P.; Thackray, S.J.; Jesani, M.H.; Clayden, J.; Moody, P.C.E.; Mowat, C.G.; Kwon, H.; Raven, E.L. Binding of L-kynurenine to X. campestris tryptophan 2,3-dioxygenase (2021), J. Inorg. Biochem., 225, 111604 .
[Kozlova 2021] Kozlova, A.; Thabault, L.; Liberelle, M.; Klaessens, S.; Prevost, J.R.C.; Mathieu, C.; Pilotte, L.; Stroobant, V.; Van den Eynde, B.; Frederick, R. Rational design of original fused-cycle selective inhibitors of tryptophan 2,3-dioxygenase (2021), J. Med. Chem., 64, 10967-10980 .
[Ning 2021] Ning, X.L.; Li, Y.Z.; Huo, C.; Deng, J.; Gao, C.; Zhu, K.R.; Wang, M.; Wu, Y.X.; Yu, J.L.; Ren, Y.L.; Luo, Z.Y.; Li, G.; Chen, Y.; Wang, S.Y.; Peng, C.; Yang, L.L.; Wang, Z.Y.; Wu, Y.; Qian, S.; Li, G.B. X-ray structure-guided discovery of a potent, orally bioavailable, dual human indoleamine/tryptophan 2,3-dioxygenase (hIDO/hTDO) inhibitor that shows activity in a mouse model of Parkinsons disease (2021), J. Med. Chem., 64, 8303-8332 .
[Huang 2020] Huang, L.; Yao, W.; Wang, T.; Li, J.; He, Q.; Huang, F. Acetylation of phenylalanine hydroxylase and tryptophan 2,3-dioxygenase alters hepatic aromatic amino acid metabolism in weaned piglets (2020), Metabolites, 10, 146 .
[Sari 2019] Sari, S.; Tomek, P.; Leung, E.; Reynisson, J. Discovery and characterisation of dual inhibitors of tryptophan 2,3-dioxygenase (TDO2) and indoleamine 2,3-dioxygenase 1 (IDO1) using virtual screening (2019), Molecules, 24, 4346 .
[Dolsak 2021] Dolsak, A.; Gobec, S.; Sova, M. Indoleamine and tryptophan 2,3-dioxygenases as important future therapeutic targets (2021), Pharmacol. Ther., 221, 107746 .
[Klaessens 2021] Klaessens, S.; Stroobant, V.; Hoffmann, D.; Gyrd-Hansen, M.; Pilotte, L.; Vigneron, N.; De Plaen, E.; Van den Eynde, B.J. Tryptophanemia is controlled by a tryptophan-sensing mechanism ubiquitinating tryptophan 2,3-dioxygenase (2021), Proc. Natl. Acad. Sci. USA, 118, e2022447118 .
[Hutchinson 2022] Hutchinson, A.P.; Yin, P.; Neale, I.; Coon, J.S.; Kujawa, S.A.; Liu, S.; Bulun, S.E. Tryptophan 2,3-dioxygenase-2 in uterine Leiomyoma dysregulation by MED12 mutation status (2022), Reprod. Sci., 29, 743-749 .